Reaction: Diadinoxanthin (MNXM1092883) + NADP(+) (MNXM5) + H2O (WATER) = N-octadecanoylsphinganine (MNXM1092887) + O2 (MNXM735438) + NADPH (MNXM738702)
Not balanced or not checked.

The same reaction in each source database:
- BiGG: H2O H2O + Nicotinamide adenine dinucleotide phosphate + Diadinoxanthin = H+ + Nicotinamide adenine dinucleotide phosphate - reduced + O2 O2 + N-octadecanoylsphinganine

Names: Diatoxanthin epoxidase (NADPH)

Source identifiers: BiGG DIATOXEPOX_h
MetaNetX MNXR155829
